Type: protein
Organism: Homo sapiens

Targets:
- [this protein] down-regulates Differentiation (phenotype) (indirect). PMID 26847029
- [this protein] down-regulates Proliferation (phenotype) (indirect). PMID 26847029
- [this protein] up-regulates the activity of BCL6 by binding. PMID 10898795
- [this protein] up-regulates the activity of HDAC1 by binding. PMID 10898795
- [this protein] up-regulates the activity of HDAC3 by binding. PMID 10898795
- [this protein] up-regulates the activity of HDAC5 by binding. PMID 10898795
- [this protein] up-regulates the activity of RNF2 by binding. PMID 17296600
- [this protein] is a component of Noncanonical PRC1 (complex). PMID 25533466
- [this protein] represses the expression of HOXA5 by transcriptional regulation (indirect). PMID 26847029
- [this protein] represses the expression of HOXA7 by transcriptional regulation (indirect). PMID 26847029
- [this protein] represses the expression of HOXA9 by transcriptional regulation (indirect). PMID 26847029

Regulator: BCOR
Identifier: Q6W2J9
Protein name: BCL-6 corepressor